Compound: 6-O-Glc-paromamine
KEGG compound C17999

Properties
  Formula: C18H35N3O12
  Exact mass: 485.2221
  Mol weight: 485.48

Cross-references
  PubChem: 96024219
